Enzyme class EC 2.8.3.-: Transferases > Transferring sulfur-containing groups > CoA-transferases

Members:

- EC 2.8.3.1: propionate CoA-transferase. propanoate + acetyl-CoA = propanoyl-CoA + acetate
- EC 2.8.3.2: oxalate CoA-transferase. oxalate + succinyl-CoA = oxalyl-CoA + succinate
- EC 2.8.3.3: malonate CoA-transferase. malonate + acetyl-CoA = acetate + malonyl-CoA
- EC 2.8.3.4: Deleted entry
- EC 2.8.3.5: 3-oxoacid CoA-transferase. a 3-oxo acid + succinyl-CoA = a 3-oxoacyl-CoA + succinate
- EC 2.8.3.6: 3-oxoadipate CoA-transferase. 3-oxoadipate + succinyl-CoA = 3-oxoadipyl-CoA + succinate
- EC 2.8.3.7: Deleted entry
- EC 2.8.3.8: acetate CoA-transferase. an acyl-CoA + acetate = a carboxylate + acetyl-CoA
- EC 2.8.3.9: butyrate--acetoacetate CoA-transferase. acetoacetate + butanoyl-CoA = acetoacetyl-CoA + butanoate
- EC 2.8.3.10: citrate CoA-transferase. citrate + acetyl-CoA = (3S)-citryl-CoA + acetate
- EC 2.8.3.11: citramalate CoA-transferase. citramalate + acetyl-CoA = (3S)-citramalyl-CoA + acetate
- EC 2.8.3.12: glutaconate CoA-transferase. trans-glutaconate + acetyl-CoA = (2E)-glutaconyl-CoA + acetate
- EC 2.8.3.13: succinate--hydroxymethylglutarate CoA-transferase. 3-hydroxy-3-methylglutarate + succinyl-CoA = (3S)-3-hydroxy-3-methylglutaryl-CoA + succinate
- EC 2.8.3.14: 5-hydroxypentanoate CoA-transferase. 5-hydroxypentanoate + acetyl-CoA = 5-hydroxy-pentanoyl-CoA + acetate
- EC 2.8.3.15: succinyl-CoA:(R)-benzylsuccinate CoA-transferase. (R)-2-benzylsuccinate + succinyl-CoA = (R)-2-benzylsuccinyl-CoA + succinate
- EC 2.8.3.16: formyl-CoA transferase. formyl-CoA + oxalate = oxalyl-CoA + formate
- EC 2.8.3.17: 3-(aryl)acryloyl-CoA:(R)-3-(aryl)lactate CoA-transferase. (1) (E)-cinnamoyl-CoA + (R)-3-phenyllactate = (R)-3-phenyllactoyl-CoA + (E)-cinnamate. (2) (2R)-2-hydroxy-3-(4-hydroxyphenyl)propanoate + (E)-4-coumaroyl-CoA = (R)-3-(4-hydroxyphenyl)lactoyl-CoA + (E)-4-coumarate. (3) (R)-3-(indol-3-yl)lactate + (E)-3-(indol-3-yl)acryloyl-CoA = (R)-3-(indol-3-yl)lactoyl-CoA + (E)-3-(indol-3-yl)acrylate
- EC 2.8.3.18: succinyl-CoA:acetate CoA-transferase. succinyl-CoA + acetate = succinate + acetyl-CoA
- EC 2.8.3.19: CoA:oxalate CoA-transferase. oxalate + acetyl-CoA = oxalyl-CoA + acetate
- EC 2.8.3.20: succinyl-CoA--D-citramalate CoA-transferase. (1) (3R)-citramalate + succinyl-CoA = (3R)-citramalyl-CoA + succinate. (2) (R)-malate + succinyl-CoA = (R)-malyl-CoA + succinate
- EC 2.8.3.21: L-carnitine CoA-transferase. (1) crotonobetainyl-CoA + (R)-carnitine = crotonobetaine + (R)-carnitinyl-CoA. (2) 4-(trimethylamino)butanoyl-CoA + (R)-carnitine = (R)-carnitinyl-CoA + 4-(trimethylamino)butanoate
- EC 2.8.3.22: succinyl-CoA--L-malate CoA-transferase. (1) succinyl-CoA + (S)-malate = (S)-malyl-CoA + succinate. (2) (3S)-citramalate + succinyl-CoA = (3S)-citramalyl-CoA + succinate
- EC 2.8.3.23: caffeate CoA-transferase. hydrocaffeoyl-CoA + (E)-caffeate = 3-(3,4-dihydroxyphenyl)propanoate + (E)-caffeoyl-CoA
- EC 2.8.3.24: (R)-2-hydroxy-4-methylpentanoate CoA-transferase. 4-methylpentanoyl-CoA + (2R)-hydroxy-4-methylpentanoate = (R)-2-hydroxy-4-methylpentanoyl-CoA + 4-methylpentanoate
- EC 2.8.3.25: bile acid CoA-transferase. (1) lithocholoyl-CoA + cholate = choloyl-CoA + lithocholate. (2) deoxycholoyl-CoA + cholate = choloyl-CoA + deoxycholate
- EC 2.8.3.26: succinyl-CoA:mesaconate CoA transferase. mesaconate + succinyl-CoA = 2-methylfumaryl-CoA + succinate
- EC 2.8.3.27: propanoyl-CoA:succinate CoA transferase. propanoyl-CoA + succinate = propanoate + succinyl-CoA
- EC 2.8.3.28: phenylsuccinyl-CoA transferase. (1) phenylsuccinate + succinyl-CoA = 2-phenylsuccinyl-CoA + succinate. (2) phenylsuccinate + succinyl-CoA = 3-phenylsuccinyl-CoA + succinate
